Regulated entity: VGLL1
Type: protein
Organism: Homo sapiens
Identifier: Q99990
Protein name: Transcription cofactor vestigial-like protein 1

Curated causal relations that act on it:
1. RPS6KA3 (Ribosomal protein S6 kinase alpha-3) down-regulates the activity of VGLL1 by phosphorylation at Ser84 (PNQWRYSsPWTKPQP).
  Evidence (PMID 33069758; Homo sapiens, NUGC-3 cell; done): Site-directed mutagenesis and immunoprecipitation experiments revealed that RSK2 phosphorylated VGLL1 at S84 in the presence of TGF-β. Mutation of VGLL1 at S84 suppressed VGLL1-TEAD4 binding and the subsequent transcriptional activation of matrix metalloprotease 9 (MMP9).